A human disease entry

Genes
CATSPER2 (cation channel sperm associated 2)
STRC (stereocilin)

The disease described above: Deafness-infertility syndrome
KEGG disease H02435
Category: Congenital malformation

Deafness-infertility syndrome (DIS) is an autosomal recessive contiguous gene deletion syndrome characterised by deafness and sperm dysmotility. This syndrome is caused by the deletion of contiguous genes at 15q15.3. The deleted region involves two genes, CATSPER2 and STRC, that are expressed in the sperm and inner ear, respectively.

Classification
Human diseases in ICD-11 classification > 20 Developmental anomalies > Multiple developmental anomalies or syndromes > LD2H  Syndromic genetic deafness

Cross-references
ICD-11: LD2H.Y
MeSH: C567010
OMIM: 611102

References
Avidan N et al. CATSPER2, a human autosomal nonsyndromic male infertility gene. Eur J Hum Genet 11:497-502 (2003) doi:10.1038/sj.ejhg.5200991
Zhang Y et al. Sensorineural deafness and male infertility: a contiguous gene deletion syndrome. J Med Genet 44:233-40 (2007) doi:10.1136/jmg.2006.045765
Hoppman N et al. Genetic testing for hearing loss in the United States should include deletion/duplication analysis for the deafness/infertility locus at 15q15.3. Mol Cytogenet 6:19 (2013) doi:10.1186/1755-8166-6-19
